rno-miR-200c-5p
Rattus norvegicus, miRTarBase

Content: experimentally tested microRNA to target interactions; genes are those of the organism named

Repressed targets with strong evidence (1):
- Errfi1 (ERBB receptor feedback inhibitor 1): Luciferase reporter assay, qRT-PCR, Western blot (site CTAGCGGCCGCTGGTTCCTATTCAGTATTTCCTGGGGATTG, CTAGCGGCCGCTGGTTCCTATTACTCGCGTCCTGGGGATTG); PMID 26466330
